# ENAH
Organism: Homo sapiens
Identifier: Q8N8S7
Protein name: Protein enabled homolog

Regulation collected from pathway and interaction resources:
- ABL1 (Tyrosine-protein kinase ABL1) activates ENAH [Adhesome, HPRD, KEGG, SPIKE; PMID 17101133, 12672821, 20841568]
- ATM (Serine-protein kinase ATM) acts on ENAH [SPIKE; PMID 17525332]
- BAIAP2 (BAR/IMD domain-containing adapter protein 2) activates ENAH [HPRD, KEGG, SIGNOR, Wang; PMID 11696321]
- PRKG1 (cGMP-dependent protein kinase 1) inhibits ENAH [SIGNOR; PMID 15066263]
- RAPH1 (Ras-associated and pleckstrin homology domains-containing protein 1) activates ENAH [SIGNOR; PMID 20417104]
- Signalling regulators without a cited paper, each activates ENAH: ROCK1 [Wang]
- AR (Androgen receptor) regulates transcription of ENAH [HTRIdb; PMID 20610535]
- CTNNB1 (Catenin beta-1) induces transcription of ENAH [Pavlidis2021; PMID 22615875]
- Binding partners, no direction known: ABI1 [Adhesome, HINT, HPRD, SPIKE, Wang; PMID 12672821, 17101133, 26496610, 16055720]; ABI2 [Adhesome, HPRD, Wang; PMID 17101133]; ABI3 [Adhesome, HPRD, Wang; PMID 17101133]; APBB1 [AlzPathway, HINT, HPRD, Lit-BM-17; PMID 10799711, 12927332, 16055720, 17686488, 9407065]; ENAH [HINT, HPRD; PMID 18158903, 25848013, 33184177, 9407065]; FAT1 [HPRD, SPIKE; PMID 15148305, 16979624]; FYB1 [HPRD, NetPath, SPIKE, Wang; PMID 10747096]; PFN1 [Adhesome, HPRD, Wang; PMID 8861907, 9473484]; SPTA1 [DOMINO, HPRD; PMID 16336193]; TES [Adhesome, HINT, HPRD, SPIKE; PMID 12571287, 12695497, 21278383, 18158903, 16189514]; VASP [Adhesome, HINT; PMID 26186194, 21398369, 33961781, 35271311]; XIRP1 [ELM, LMPID; PMID 16631741]; ZYX [Adhesome, ELM, HINT, HPRD, IntAct, LMPID, Lit-BM-17, SPIKE, Wang; PMID 10801818, 12672821, 10338211, 33961781, 35271311, 16713569]

Intercellular roles and location: intracellular, intracellular intercellular related
SIGNOR pathways: Axon guidance
NetPath pathways: T Cell Receptor (TCR)